ZNF488 (Homo sapiens): relations recorded in Comparative Toxicogenomics Database
Pathway Commons computed the links between genes from records about chemicals. Many just mean that two genes share a chemical or a treatment in the cited papers.

ZNF488 has its expression controlled by NOG [PMID 27188386]; TGFB1 [PMID 30165855].
ZNF488 is affected by 17beta-estradiol [PMID 30165855, 31614463]; 2,2',4,4'-Tetrabromodiphenyl ether [PMID 19095052]; N(alpha)-methyl-L-tryptophan [PMID 31054353]; Resveratrol [PMID 23557933]; acrylamide [PMID 32763439]; aflatoxin B1 [PMID 22100608]; benzo[a]pyrene [PMID 27901495, 32234424]; bisphenol A [PMID 20170705, 22576693, 25181051]; calcitriol [PMID 16002434]; cannabidiol [PMID 33244087]; cisplatin [PMID 27392435]; dorsomorphin [PMID 27188386]; ethylparaben [PMID 37690743]; phenylmercury acetate [PMID 27188386]; pterostilbene [PMID 22450950]; silicon dioxide [PMID 25895662]; triclosan [PMID 30510588]; troglitazone [PMID 19140230]; valproic acid [PMID 23527032].